Reaction: Ascorbate radical (MNXM1106980) = L-ascorbate (MNXM727871) + O2 (MNXM735438)
Not balanced or not checked.
Compounds:
- Ascorbate radical (MNXM1106980; seedM:cpd00766)
- L-ascorbate (MNXM727871; chebi:38290), C6H7O6, charge -1, SMILES O=C1O[C@H]([C@@H](O)CO)C([O-])=C1O
- O2 (MNXM735438; chebi:15379), O2, charge 0, SMILES O=O

The same reaction in each source database:
- ModelSEED: O2 + L-Ascorbate = Ascorbate radical

Names: RXN-3541; reac_734

Source identifiers: ModelSEED rxn30820
MetaNetX MNXR179439
